A lipid-related gene of Macaca mulatta (LIPID MAPS Proteome Database).

This is LMP014180, phosphatidylinositol-glycan-specific phospholipase D-like (Macaca mulatta).